One subsystem of Curated model of A. baumannii ATCC 19606 (BioModels MODEL2406250008), a genome-scale metabolic model of Acinetobacter baumannii ATCC 19606 = CIP 70.34 = JCM 6841: 1 reaction and 1 gene.

1. 5,10-Methylenetetrahydrofolate:glycine hydroxymethyltransferase, EC 2.1.2.1
   Tetrahydrofolate + L-Serine + H2O <-> Glycine + 5,10-Methylenetetrahydrofolate  (cytoplasm)
   Genes: PROKKA_02319

Subsystem: Glycine, serine and threonine metabolism; rn00460 Cyanoamino acid metabolism; rn00630 Glyoxylate and dicarboxylate metabolism; rn00670 One carbon pool by folate; rn00680 Methane metabolism; rn01100 Metabolic pathways; rn01110 Biosynthesis of secondary metabolites; rn01120 Microbial metabolism in diverse environments; rn01200 Carbon metabolism; rn01230 Biosynthesis of amino acids